TBP
Organism: Homo sapiens
Modification: phosphorylation
Protein name: TATA-box-binding protein

Substrates and sites (the sources may list a subunit or partner of the modifying enzyme):
1. GTF2A1: Ser241 [KEA; PMID 11278496]; Ser242 [KEA; PMID 11278496]; Ser277 [KEA; PMID 11278496]; Ser280 [KEA; PMID 11278496]; Ser281 [KEA; PMID 11278496]; Ser282 [KEA; PMID 11278496]; Ser316 [KEA; PMID 11278496]; Ser321 [KEA; PMID 11278496]